COMMD2 (COMM domain containing 2)
Signalling relations curated in SPIKE. Organism: Homo sapiens.

Interacts with: COMMD1 [PMID 15799966]